Type: protein
Organism: Homo sapiens

Curated causal relations that act on it:
propionic acid (chemical) up-regulates the activity of [this protein] by chemical activation.
  Evidence (PMID 31160049; Homo sapiens; Ligand-GPCR dataset): Here we systematically quantified ligand-induced interactions between 148 GPCRs and all 11 unique G alpha subunit C-termini. For each receptor, we probed chimeric G alpha subunit activation via a transforming growth factor-alpha (TGF alpha) shedding response in HEK293 cells lacking endogenous Gq/11- and G12/13- signaling.   We defined positive coupling if any member of the subfamily scored LogRAi ≥ -1 and negative coupling if all of the members scored LogRAi < -1 (Figure 3A-B). ROC analysis gives AUC = 0.78 (Figure S4A) when considering high-confidence known coupling data and suggested a threshold of LogRAi ≥ -1.0 for defining true couplings.   The score associated to this interaction has a LogRAi ≥ -1.0.

Regulated entity: FFAR3
Identifier: O14843
Protein name: Free fatty acid receptor 3